SIGLEC5
Organism: Homo sapiens
Protein name: Sialic acid-binding Ig-like lectin 5

Receptors in cell-cell communication lists:
CD33 (Myeloid cell surface antigen CD33): listed by Cellinker (via LIANA), NicheNet v2
IFNGR1 (Interferon gamma receptor 1): listed by Cellinker (via LIANA), NicheNet v2
SIGLEC1 (Sialoadhesin): listed by Cellinker (via LIANA), NicheNet v2
SIGLEC14 (Sialic acid-binding Ig-like lectin 14): listed by Cellinker (via LIANA), NicheNet v2